Organism: Mus musculus
Source: CORUM 5.0

Subunits:
1. Dlg1
2. Dlg3
3. Lin7a

Complex: Dlg3-Lin7a-Dlg1 complex